Genome-Wide Identification and Expression Profiles of 13 Key Structural Gene Families Involved in the Biosynthesis of Rice Flavonoid Scaffolds
Genome-Wide Identification and Expression Profiles of 13 Key Structural Gene Families Involved in the Biosynthesis of Rice Flavonoid Scaffolds. Jianyong Wang, et al. Genes (Basel). 2022 Mar;13(3):410. PMC8951560, F1

Proposed flavonoid biosynthetic pathway in rice [,,]. Arrows represent enzymatic steps: CHS, chalcone synthase; CHI, chalcone isomerase; F3H, flavanone 3-hydroxylase; F2H, flavanone 2-hydroxylase; FNSII, flavone synthase II; F3′H, flavonoid 3′-hydroxylase; FLS, flavonol synthase; F3′5′H, flavonoid 3′5′-hydroxylase; DFR, dihydroflavonol 4-reductase; ANS, anthocyanidin synthase; LDOX, leucoanthocyanidin dioxygenase; LAR, leucoanthocyanidin reductase; ANR, anthocyanidin reductase; modification means the flavonoid scaffolds modification of hydroxylation, glycosylation, and methoxylation with the aid of enzymes including glycosyltransferases, acyltransferases and methyltransferases and so on.
